MNXR175277: RXN-4444.c.metaexp.CPD-7867_CPD-7880

Reaction: dodecan-1-ol + O2 = dodecanal + H2O2
Mass and charge balanced.
Compounds:
- dodecan-1-ol (MNXM11431; chebi:28878), C12H26O, charge 0, SMILES CCCCCCCCCCCCO
- O2 (MNXM735438; chebi:15379), O2, charge 0, SMILES O=O
- dodecanal (MNXM11432; chebi:27836), C12H24O, charge 0, SMILES CCCCCCCCCCCC=O
- H2O2 (MNXM732620; chebi:16240), H2O2, charge 0, SMILES [H]OO[H]
EC numbers: 1.1.3.20 (long-chain-alcohol oxidase)

The same reaction in each source database:
- Rhea 69484: dodecan-1-ol + O2 = dodecanal + H2O2
- SABIO-RK 14520: O2 + 1-Dodecanol = H2O2 + Dodecanal
- ModelSEED rxn19100 (RXN-4444.c.metaexp.CPD-7867_CPD-7880): O2 + 1-Dodecanol = H2O2 + Dodecanal
- ModelSEED rxn37240 (RXN-4444.v.metaexp.CPD-7867_CPD-7880): O2 + 1-Dodecanol = H2O2 + Dodecanal
- ModelSEED rxn37243 (RXN-4444.x.metaexp.CPD-7867_CPD-7880): O2 + 1-Dodecanol = H2O2 + Dodecanal
